A biosynthetic gene cluster
Organism: Streptacidiphilus griseoplanus (NCBI taxon 66896)
Biosynthetic class: NRPS, Type I
Locus: LC593325.1, positions 3104-20544. Evidence linking the locus to the compound: Heterologous expression
Annotation: completeness unknown, quality questionable.

Genes, in cluster order
azpA (BCN13439.1; 403 aa, + strand): ATP-grasp enzyme. predicted role: biosynthetic, additional; domains Dala_Dala_lig_C, ATP-grasp_3
azpB (BCN13440.1; 418 aa, + strand): major facilitator superfamily (MFS) transporter. predicted role: transport
azpC (BCN13441.1; 545 aa, + strand): AMP-dependent ligase. predicted role: biosynthetic, additional; domain order AMP-binding
azpF (BCN13442.1; 86 aa, + strand): acyl carrier protein. predicted role: biosynthetic, additional; domain order PCP
azpG (BCN13443.1; 331 aa, - strand): alpha/beta hydrolase. predicted role: biosynthetic, additional
azpH (BCN13444.1; 274 aa, - strand): carbon-nitrogen family hydrolase. predicted role: biosynthetic, additional
azpI (BCN13445.1; 257 aa, - strand): GNAT-family N-acetyltransferase
azpJ (BCN13446.1; 251 aa, - strand): ketoreductase. predicted role: biosynthetic, additional; domain order PKS_KR
azpK (BCN13447.1; 454 aa, - strand): hypothetical protein
azpL (BCN13448.1; 385 aa, - strand): hypothetical protein
azpM (BCN13449.1; 324 aa, + strand): alpha/beta hydrolase AzpM. predicted role: biosynthetic, additional
azpN (BCN13450.1; 256 aa, - strand): glucose 1-dehydrogenase. predicted role: biosynthetic, additional; domain order PKS_KR
azpO (BCN13451.1; 327 aa, - strand): alpha-ketoacid dehydrogenase subunit beta. predicted role: biosynthetic, additional
azpP (BCN13452.1; 334 aa, - strand): alpha-ketoacid dehydrogenase subunit alpha. predicted role: biosynthetic, additional; domains DXP_synthase_N
azpQ (BCN13453.1; 411 aa, - strand): major facilitator superfamily (MFS) transporter. predicted role: transport
azpS (BCN13454.1; 428 aa, + strand): ATP-grasp enzyme. predicted role: biosynthetic, additional

References: PMID 33624374, doi:10.1002/anie.202100462

This cluster makes alazopeptin (MIBiG BGC0002457).

Compounds
alazopeptin: SMILES C=CCNC(CCC(=O)C=[N+]=[N-])C(=O)NC(CCC(=O)C=[N+]=[N-])C(=O)O; database ids npatlas:NPA033438